SSTR5: pathway-derived functional interactions
Reactome functional interaction network. Organism: Homo sapiens.

- SSTR5 is acted on by [catalysis] GRK1, GRK2, GRK3, GRK4, GRK5, GRK6, GRK7.
- SSTR5 is acted on by [expression control] FOXA1.
- SSTR5 is functionally linked, without direction, to [same complex, shared input] ARRB1, ARRB2, CORT, GNAI1, GNAI2, GNAI3, GNAO1, GNAT3, GNB1, GNG10, GNG12, GNG13, GNG2, GNG3, GNG4, GNG5, GNG7, GNG8, GNGT1, GNGT2, SST.
- SSTR5 is inhibited by (-) [inhibition] GPSM1, GPSM3.